A drug

## Properties
- Component: (Oxycodone hydrochloride | Oxycodone | Oxycodone hydrochloride hydrate), (Ibuprofen | Ibuprofen piconol | Ibuprofen aluminum | Ibuprofen lysine | Ibuprofen sodium | Ibuprofen sodium)

## Efficacy
- Analgesic

## Metabolism
- Enzyme: CYP3A4, CYP2A6

## Class
- Metabolizing enzyme substrate
- DG01638  CYP2A6 substrate
- DG01633  CYP3A/CYP3A4 substrate
- DG02913  CYP3A4 substrate

Name of this drug: Oxycodone and ibuprofen
KEGG drug D11573

## Classification
- Anatomical Therapeutic Chemical (ATC) classification > N NERVOUS SYSTEM > N02 ANALGESICS > N02A OPIOIDS > N02AJ Opioids in combination with non-opioid analgesics > N02AJ19 Oxycodone and ibuprofen
- USP drug classification > Analgesics > Analgesics Combinations > Ibuprofen/ Oxycodone Hydrochloride
- Drug groups > Metabolizing enzyme substrate > DG01638  CYP2A6 substrate
- Drug groups > Metabolizing enzyme substrate > DG01633  CYP3A/CYP3A4 substrate > DG02913  CYP3A4 substrate
- Drug metabolizing enzymes and transporters [br08309.html] > Drug metabolizing enzymes

## Comment
- Oxycodone is a substrate of CYP3A4 and CYP2D6.
- ATC code: N02AJ19

## Cross-references
- PubChem: 384585548
